Organism: Homo sapiens
Source: UniProt family, family

Members (3):
TRMT10A, TRMT10B, TRMT10C

Category: Class IV-like SAM-binding methyltransferase superfamily, TRM10